Pathway figure: Biological pathways linked to protein biomarkers significantly associated with each phenotype in BIOSTAT-CHF
Paper: Identifying congestion phenotypes using unsupervised machine learning in acute heart failure. Tripti Rastogi, et al. Eur Heart J Digit Health. 2025 Sep;6(5). PMC12450512, F2
Automatic matches of the figure's words to Homo sapiens gene names (unchecked): ISG15, REN, TNF, TRAF3, FADD, GAB1, ERBB2, DECR1, FASLG, TRAF2, MPO, NF2, FURIN, SPRY2, EGFR, MARCO

Caption: Biological pathways linked to protein biomarkers significantly associated with each phenotype in BIOSTAT-CHF. The size of the protein node (circles) corresponds to the number of connected pathways with the respective protein while the size of the pathway node (triangles) corresponds to the number of proteins linked to the pathway. All pathways linked to the identified proteins are presented for ‘Pulm Tissue congestion with HFpEF’. Pathways connecting at least 2 proteins are presented for ‘Pulm tissue and Syst tissue congestion with AF’. Over-represented pathways are presented for ‘Pulm IV congestion with dilated LA & LV’
